Reaction: Cis-octadec-9-enoyl-[acyl-carrier protein] (n-C18 1) + 2 an oxidized ferredoxin [iron-sulfur] cluster + 2 H2O = 2 a reduced ferredoxin [iron-sulfur] cluster + Octadecanoyl-ACP (n-C18:0ACP) + O2
Not balanced or not checked.
Compounds:
- Cis-octadec-9-enoyl-[acyl-carrier protein] (n-C18 1) (MNXM147065; biggM:octe_9_ACP)
- an oxidized ferredoxin [iron-sulfur] cluster (MNXM178; metacycM:Oxidized-ferredoxins), Fe2S2*8, charge 2, SMILES [*][*][Fe+3]1([*][*])[S-2][Fe+3]([*][*])([*][*])[S-2]1
- H2O (WATER; mnx:WATER), H2O, charge 0, SMILES [H]O[H]
- a reduced ferredoxin [iron-sulfur] cluster (MNXM169; metacycM:Reduced-ferredoxins), Fe2S2*8, charge 1, SMILES [*][*][Fe+2]1([*][*])[S-2][Fe+3]([*][*])([*][*])[S-2]1
- Octadecanoyl-ACP (n-C18:0ACP) (MNXM3075; biggM:ocdcaACP), C29H55N2O8PS*, charge -1, SMILES [*]OP(=O)([O-])OCC(C)(C)C(O)C(=O)NCCC(=O)NCCSC(=O)CCCCCCCCCCCCCCCCC
- O2 (MNXM735438; chebi:15379), O2, charge 0, SMILES O=O

The same reaction in each source database:
- BiGG: 2 H2O H2O + Cis-octadec-9-enoyl-[acyl-carrier protein] (n-C18 1) + 2 Oxidized ferredoxin = 2 H+ + O2 O2 + Octadecanoyl-ACP (n-C18:0ACP) + 2 Reduced ferredoxin

Names: Stearoyl-CoA desaturase (delta-9 desaturase)

Source identifiers: BiGG DES_9
MetaNetX MNXR97259
